One subsystem of OptFlux repository model AraGEM, a genome-scale metabolic model of Arabidopsis thaliana: 74 reactions and 26 genes.

- ATP_c + UDP ⇌ ADP_c + UTP_c in the cytosol. nucleoside diphosphate kinase 1 (NDK1) (EC 2.7.4.6), encoded by AT4G23900 or NDPK2 [AT5G63310].
- ATP_c + CDP ⇌ ADP_c + CTP_c in the cytosol. nucleoside diphosphate kinase 1 (NDK1) (EC 2.7.4.6), encoded by AT4G23900 or NDPK2 [AT5G63310].
- ATP_c + dTDP ⇌ ADP_c + dTTP_c in the cytosol. nucleoside diphosphate kinase 1 (NDK1) (EC 2.7.4.6), encoded by AT4G23900 or NDPK2 [AT5G63310].
- ATP_c + dTMP ⇌ ADP_c + dTDP in the cytosol. thymidylate kinase - like protein (EC 2.7.4.12, 2.7.4.9), no gene assigned.
- ATP_c + dUMP ⇌ ADP_c + dUDP in the cytosol. thymidylate kinase - like protein (EC 2.7.4.4, 2.7.4.9), no gene assigned.
- ATP_c + dCDP ⇌ ADP_c + dCTP_c in the cytosol. nucleoside diphosphate kinase 1 (NDK1) (EC 2.7.4.6), encoded by AT4G23900 or NDPK2 [AT5G63310].
- ATP_c + dUDP ⇌ ADP_c + dUTP in the cytosol. nucleoside diphosphate kinase 1 (NDK1) (EC 2.7.4.6), encoded by AT4G23900 or NDPK2 [AT5G63310].
- ATP_c + UMP ⇌ ADP_c + UDP in the cytosol. ATP:nucleoside-phosphate phosphotransferase (EC 2.7.4.14, 2.7.4.22), encoded by AT3G18680 or PYR6 [AT5G26667].
- ATP_c + CMP ⇌ ADP_c + CDP in the cytosol. uridine monophosphate kinase (EC 2.7.4.14), encoded by PYR6 [AT5G26667].
- Thioredoxin + CDP → dCDP + Oxidized thioredoxin + H2O_c in the cytosol. ribonucleoside-diphosphate reductase small chain, putative / ribonucleotide reductase, putative (EC 1.17.4.1), encoded by RNR1 [AT2G21790] or RNR2A [AT3G23580] or TSO2 [AT3G27060].
- CMP + H2O_c → Cytidine + Orthophosphate_c in the cytosol. acid phosphatase survival protein SurE, putative (EC 3.1.3.5), encoded by AT1G72880 or AT4G14930.
- Cytidine + H2O_c → Uridine + NH3_c in the cytosol. cytidine deaminase (CDD) / cytidine aminohydrolase (EC 3.5.4.5), encoded by CDA1 [AT2G19570].
- ATP_c + UTP_c + NH3_c → ADP_c + Orthophosphate_c + CTP_c in the cytosol. CTP synthase, putative / UTP--ammonia ligase, putative (EC 6.3.4.2), encoded by AT1G30820 or AT2G34890 or emb2742 [AT3G12670].
- CTP_c + H2O_c → CDP + Orthophosphate_c in the cytosol. CTP diphosphohydrolase, no gene assigned.
- CDP + H2O_c → CMP + Orthophosphate_c in the cytosol. CDP diphosphohydrolase, no gene assigned.
- Uridine + Orthophosphate_c ⇌ Uracil + alpha-D-Ribose 1-phosphate in the cytosol. Uridine:orthophosphate ribosyltransferase, no gene assigned.
- UMP + Pyrophosphate_c ⇌ Uracil + 5-Phospho-alpha-D-ribose 1-diphosphate in the cytosol. uracil phosphoribosyltransferase, putative / UMP pyrophosphorylase, putative / UPRTase, putative (EC 2.4.2.9), encoded by UPP [AT3G53900].
- Orotidine 5'-phosphate + Pyrophosphate_c ⇌ Orotate + 5-Phospho-alpha-D-ribose 1-diphosphate in the cytosol. uridine 5'-monophosphate synthase / UMP synthase (PYRE-F) (UMPS) (EC 2.4.2.10, 4.1.1.23, 4.1.1.23), encoded by AT3G54470.
- (S)-Dihydroorotate + Oxygen_c ⇌ Orotate + H2O2 in the cytosol. dihydroorotate dehydrogenase precursor (dihydroorotate oxidase) (sp|P32746) (EC 1.3.3.1, 1.3.99.11), no gene assigned.
- Uracil + D-Ribose 5-phosphate ⇌ Pseudouridine 5'-phosphate + H2O_c in the cytosol. tRNA pseudouridine synthase family protein (EC 4.2.1.70), no gene assigned.
- ATP_c + UTP_c + L-Glutamine_c + H2O_c → ADP_c + Orthophosphate_c + CTP_c + L-Glutamate_c in the cytosol. CTP synthase, putative / UTP--ammonia ligase, putative (EC 6.3.4.2), encoded by AT1G30820 or AT2G34890 or emb2742 [AT3G12670].
- Cytidine + Orthophosphate_c ⇌ Cytosine + alpha-D-Ribose 1-phosphate in the cytosol. Cytidine:orthophosphate alpha-D-ribosyltransferase, no gene assigned.
- Cytosine + H2O_c → Uracil + NH3_c in the cytosol. Cytosine aminohydrolase, no gene assigned.
- 3-Ureidopropionate + H2O_c ⇌ beta-Alanine + CO2_c + NH3_c in the cytosol. beta-ureidopropionase (EC 3.5.1.6), encoded by BETA-UP [AT5G64370].
- 5,6-Dihydrouracil + NADP+ ⇌ Uracil + NADPH + H+_c in the cytosol. 5,6-Dihydrouracil:NADP+ oxidoreductase, no gene assigned.
- Oxidized thioredoxin + NADPH + H+_c → Thioredoxin + NADP+ in the cytosol. thioredoxin reductase 2 / NADPH-dependent thioredoxin reductase 2 (NTR2) (EC 1.8.1.9), encoded by NTRB [AT4G35460].
- Thioredoxin + UDP → dUDP + Oxidized thioredoxin + H2O_c in the cytosol. ribonucleoside-diphosphate reductase small chain, putative / ribonucleotide reductase, putative (EC 1.17.4.1), encoded by RNR1 [AT2G21790] or RNR2A [AT3G23580] or TSO2 [AT3G27060].
- 2 ATP_c + L-Glutamine_c + HCO3- + H2O_c → 2 ADP_c + Orthophosphate_c + L-Glutamate_c + Carbamoyl phosphate in the cytosol. carbamoyl-phosphate synthase family protein (EC 6.3.5.5), encoded by CARA [AT3G27740].
- Carbamoyl phosphate + L-Aspartate_c → Orthophosphate_c + N-Carbamoyl-L-aspartate in the cytosol. aspartate carabmoyltransferase, chloroplast / aspartate transcarbamylase / ATCase (PYRB) (EC 2.1.3.2), encoded by PYRB [AT3G20330].
- (S)-Dihydroorotate + H2O_c ⇌ N-Carbamoyl-L-aspartate in the cytosol. amidohydrolase family protein (EC 3.5.2.3), encoded by ALN [AT4G04955].
- Deoxyuridine + Orthophosphate_c ⇌ Uracil + 2-Deoxy-D-ribose 1-phosphate in the cytosol. deoxyuridine:orthophosphate 2-deoxy-D-ribosyltransferase, no gene assigned.
- UMP + H2O_c → Uridine + Orthophosphate_c in the cytosol. acid phosphatase survival protein SurE, putative (EC 3.1.3.5), encoded by AT1G72880 or AT4G14930.
- ATP_c + Uridine → ADP_c + UMP in the cytosol. ATP:uridine 5'-phosphotransferase, no gene assigned.
- UTP_c + Uridine → UDP + UMP in the cytosol. UTP:uridine 5'-phosphotransferase, no gene assigned.
- GTP_c + Uridine → GDP + UMP in the cytosol. GTP:uridine 5'-phosphotransferase, no gene assigned.
- ITP + Uridine → IDP + UMP in the cytosol. ITP:uridine 5'-phosphotransferase, no gene assigned.
- dATP_c + Uridine → dADP + UMP in the cytosol. dATP:uridine 5'-phosphotransferase, no gene assigned.
- dGTP_c + Uridine → dGDP + UMP in the cytosol. dGTP:uridine 5'-phosphotransferase, no gene assigned.
- dTTP_c + Uridine → dTDP + UMP in the cytosol. dTTP:uridine 5'-phosphotransferase, no gene assigned.
- dTDP + H2O_c → dTMP + Orthophosphate_c in the cytosol. dTDP diphosphohydrolase, no gene assigned.
- dTMP + H2O_c → Thymidine + Orthophosphate_c in the cytosol. acid phosphatase survival protein SurE, putative (EC 3.1.3.35, 3.1.3.5), no gene assigned.
- ATP_c + Thymidine → ADP_c + dTMP in the cytosol. thymidine kinase, putative (EC 2.7.1.21), encoded by TK1a [AT3G07800] or TK1b [AT5G23070].
- dUMP + 5,10-Methylenetetrahydrofolate ⇌ Dihydrofolate + dTMP in the cytosol. bifunctional dihydrofolate reductase-thymidylate synthase 1 / DHFR-TS (THY-1) (EC 1.5.1.3, 2.1.1.45, 1.5.1.3), encoded by THY-1 [AT2G16370].
- dCTP_c + Uridine → dCDP + UMP in the cytosol. dCTP:uridine 5'-phosphotransferase, no gene assigned.
- dUTP + Uridine → dUDP + UMP in the cytosol. dUTP:uridine 5'-phosphotransferase, no gene assigned.
- Uridine + H2O_c → Uracil + D-Ribose in the cytosol. Uridine ribohydrolase, no gene assigned.
- dCMP + H2O_c → dUMP + NH3_c in the cytosol. cytidine/deoxycytidylate deaminase family protein (EC 3.5.4.12), encoded by AT3G48540.
- dUMP + H2O_c → Deoxyuridine + Orthophosphate_c in the cytosol. 5'-nucleotidase (dUMP), no gene assigned.
- ATP_c + Deoxyuridine → ADP_c + dUMP in the cytosol. thymidine kinase, putative (EC 2.7.1.21), encoded by TK1a [AT3G07800] or TK1b [AT5G23070].
- dCMP + H2O_c → Deoxycytidine + Orthophosphate_c in the cytosol. acid phosphatase survival protein SurE, putative (EC 3.1.3.5), encoded by AT1G72880 or AT4G14930.
- Deoxycytidine + H2O_c → Deoxyuridine + NH3_c in the cytosol. cytidine deaminase (CDD) / cytidine aminohydrolase (EC 3.5.4.14, 3.5.4.5), no gene assigned.
- ATP_c + Deoxycytidine → ADP_c + dCMP in the cytosol. ATP:deoxycitidine 5'-phosphotransferase, no gene assigned.
- ATP_c + dCMP → ADP_c + dCDP in the cytosol. uridylate kinase , uridine monophosphate kinase , UMP kinase (PYR6) (EC 2.7.4.14), encoded by PYR6 [AT5G26667].
- dUTP + H2O_c → dUMP + Pyrophosphate_c in the cytosol. deoxyuridine 5'-triphosphate nucleotidohydrolase family (EC 3.6.1.19, 3.6.1.23), encoded by AT4G13720.
- 5,6-Dihydrouracil + H2O_c ⇌ 3-Ureidopropionate in the cytosol. dihydropyrimidinase (EC 3.5.2.2), encoded by PYD2 [AT5G12200].
- 5,6-Dihydrothymine + H2O_c ⇌ 3-Ureidoisobutyrate in the cytosol. dihydropyrimidinase (EC 3.5.2.2), encoded by PYD2 [AT5G12200].
- 3-Ureidoisobutyrate + H2O_c → 3-Aminoisobutanoate + CO2_c + NH3_c in the cytosol. beta-ureidopropionase (EC 3.5.1.6), encoded by BETA-UP [AT5G64370].
- UTP_c + H2O_c → UMP + Pyrophosphate_c in the cytosol. inosine triphosphate pyrophosphatase, putative, HAM1 family protein (EC 3.6.1.19), encoded by AT4G13720.
- UDP + H2O_c → UMP + Orthophosphate_c in the cytosol. nucleoside-diphosphatase (EC 3.6.1.6), no gene assigned.
- UTP_c + H2O_c → UDP + Orthophosphate_c in the cytosol. UTP diphosphohydrolase, no gene assigned.
- dTTP_c + H2O_c → dTDP + Orthophosphate_c in the cytosol. dTTP nucleotidohydrolase, no gene assigned.
- 5,6-Dihydrothymine + NADP+ ⇌ Thymine + NADPH + H+_c in the cytosol. 5,6-Dihydrothymine:NADP+ oxidoreductase, no gene assigned.
- ATP_c + Cytidine → ADP_c + CMP in the cytosol. ATP:cytidine 5'-phosphotransferase, no gene assigned.
- UTP_c + Cytidine → UDP + CMP in the cytosol. UTP:cytidine 5'-phosphotransferase, no gene assigned.
- GTP_c + Cytidine → GDP + CMP in the cytosol. GTP:cytidine 5'-phosphotransferase, no gene assigned.
- ITP + Cytidine → IDP + CMP in the cytosol. ITP:cytidine 5'-phosphotransferase, no gene assigned.
- dATP_c + Cytidine → dADP + CMP in the cytosol. dATP:cytidine 5'-phosphotransferase, no gene assigned.
- dGTP_c + Cytidine → dGDP + CMP in the cytosol. dGTP:cytidine 5'-phosphotransferase, no gene assigned.
- dTTP_c + Cytidine → dTDP + CMP in the cytosol. dTTP:cytidine 5'-phosphotransferase, no gene assigned.
- dCTP_c + Cytidine → dCDP + CMP in the cytosol. dCTP:cytidine 5'-phosphotransferase, no gene assigned.
- dUTP + Cytidine → dUDP + CMP in the cytosol. dUTP:cytidine 5'-phosphotransferase, no gene assigned.
- UTP_c + AMP_c → UDP + ADP_c in the cytosol. Uridine triphosphate:AMP phosphotransferase, no gene assigned.
- 2 ATP_m + L-Glutamine_m + HCO3- + H2O_m → 2 ADP_m + Orthophosphate_m + L-Glutamate_m + Carbamoyl phosphate in the mitochondrion. carbamoyl-phosphate synthase family protein (EC 6.3.5.5), encoded by CARA [AT3G27740].
- Orotidine 5'-phosphate → UMP + CO2_c in the cytosol. uridine 5'-monophosphate synthase / UMP synthase (PYRE-F) (UMPS) (EC 2.4.2.10, 4.1.1.23, 4.1.1.23), encoded by AT3G54470.

Subsystem: Pyrimidine metabolism